A drug

## Properties
* Formula: C16H17N3O5S. H2O
* Exact mass: 381.0995
* Mol weight: 381.41

## Efficacy
* Antibacterial, Cell wall biosynthesis inhibitor

## Targets
* penicillin binding protein

## Pathways of the targets
* Peptidoglycan biosynthesis (ko00550)

## Class
* Antibacterial
* DG01710  beta-Lactam antibiotic
* DG01714  Cephalosporin skeleton group
* DG01488  Cephem
* DG01774  First-generation cephalosporin

This drug is Cefadroxil (USP).
KEGG drug D02353
Also called: Cefadroxil monohydrate; Duricef (TN)

## Products
* CEFADROXIL (A-S Medication Solutions), CEFADROXIL (A-S Medication Solutions), CEFADROXIL (Aurobindo Pharma Limited), CEFADROXIL (Aurobindo Pharma Limited), CEFADROXIL (Bryant Ranch Prepack), CEFADROXIL (Bryant Ranch Prepack), CEFADROXIL (DIRECT RX), CEFADROXIL (Denton Pharma), CEFADROXIL (Denton Pharma), CEFADROXIL (Hikma Pharmaceuticals USA), CEFADROXIL (Hikma Pharmaceuticals USA), CEFADROXIL (Hikma Pharmaceuticals USA), CEFADROXIL (Lupin Pharmaceuticals), CEFADROXIL (Lupin Pharmaceuticals), CEFADROXIL (NorthStar Rx LLC), CEFADROXIL (NorthStar Rx LLC), CEFADROXIL (NuCare Pharmaceuticals), CEFADROXIL (NuCare Pharmaceuticals), CEFADROXIL (NuCare Pharmaceuticals), CEFADROXIL (NuCare Pharmaceuticals), CEFADROXIL (NuCare Pharmaceuticals), CEFADROXIL (PD-Rx Pharmaceuticals), CEFADROXIL (PD-Rx Pharmaceuticals), CEFADROXIL (PD-Rx Pharmaceuticals), CEFADROXIL (Preferred Pharmaceuticals), CEFADROXIL (Preferred Pharmaceuticals), CEFADROXIL (Proficient Rx LP), CEFADROXIL (REMEDYREPACK), CEFADROXIL (RPK Pharmaceuticals), CEFADROXIL (RedPharm Drug), CEFADROXIL (RedPharm Drug), CEFADROXIL (Rising Health), CEFADROXIL (Rising Health), CEFADROXIL (Teva Pharmaceuticals USA), CEFADROXIL (Teva Pharmaceuticals USA), CEFADROXIL (medsource pharmaceutocals)

## Classification
* Anatomical Therapeutic Chemical (ATC) classification > J ANTIINFECTIVES FOR SYSTEMIC USE > J01 ANTIBACTERIALS FOR SYSTEMIC USE > J01D OTHER BETA-LACTAM ANTIBACTERIALS > J01DB First-generation cephalosporins > J01DB05 Cefadroxil
* USP drug classification > Antibacterials > Beta-lactam, Cephalosporins > Cefadroxil
* Drug groups > Antibacterial > DG01710  beta-Lactam antibiotic > DG01714  Cephalosporin skeleton group > DG01488  Cephem > DG00551  Cefadroxil
* Drug groups > Antibacterial > DG01774  First-generation cephalosporin > DG00551  Cefadroxil
* Drug classes > Antibacterial > DG01488  Cephem
* Antimicrobials > Antibacterials > Cell wall biosynthesis inhibitor, beta-lactam > First-generation cephalosporin

## Comment
* ATC code: J01DB05
* Chemical structure group: DG00551
* Product (DG00551): D02353<US>

## Cross-references
* CAS: 66592-87-8
* PubChem: 7849412
* ChEBI: 53667
* LigandBox: D02353
* J-GLOBAL: J252.792H
